XMP biosynthesis via salvage pathway in Acinetobacter baumannii (strain AB0057)

Class: Purine metabolism

Sub-pathway: XMP from xanthine
Step 1 of 1: Xanthine phosphoribosyltransferase, gene xpt (AB57_3483), UniProt B7I9E1, EC 2.4.2.22
  XMP + diphosphate = xanthine + 5-phospho-alpha-D-ribose 1-diphosphate [RHEA:10800]
  Location: Cytoplasm
  Evidence for the pathway: by sequence model
